EC 1.13.12.6: Cypridina-luciferin 2-monooxygenase

Other names: Cypridina-type luciferase; luciferase
Class: Oxidoreductases (EC 1.-.-.-) > Acting on single donors with incorporation of molecular oxygen (oxygenases). The oxygen incorporated need not be derived from O2 (EC 1.13.-.-) > With incorporation of one atom of oxygen (internal monooxygenases or internal mixed function oxidases) (EC 1.13.12.-)
Reaction catalysed:
- Cypridina luciferin + O2 = oxidized Cypridina luciferin + hnu + CO2
Rhea reactions: Cypridina luciferin + O2 = oxidized Cypridina luciferin + hnu + CO2 (RHEA:22760)
Comments:
- Cypridina luciferin is a bioluminescent crustacea.
- The enzyme may be assayed by measurement of light emission.

Swiss-Prot proteins (1 in 1 organisms):
- Vargula hilgendorfii (Sea firefly) (Cypridina hilgendorfii): P17554
